slc24a5 (ZFIN:ZDB-GENE-031210-1)
Organism: Danio rerio
Type: Gene Ontology causal activity model

Annotated activities:
- slc24a5 acts causally upstream of or within pigmentation [PMID 9007256]
- slc24a5 acts causally upstream of or within melanocyte migration [PMID 24173565]
- slc24a5 acts causally upstream of or within melanocyte differentiation [PMID 16357253]
- slc24a5 acts causally upstream of or within developmental pigmentation [PMID 9007256]